Slc4a3 (MGI:MGI:109350)
GO-CAM causal activity model. Organism: Mus musculus.

Annotated activities:
- Slc4a3 has chloride:bicarbonate antiporter activity [direct assay: PMID 2686841]
- Slc4a3 acts causally upstream of or within regulation of intracellular pH [direct assay: PMID 2686841]
Other statements:
- Slc4a3 (located in plasma membrane) [direct assay: PMID 2686841]